PRKCA: innate immunity interactions
Curated in InnateDB. Organism: Homo sapiens.

- ADAP1 interacts with PRKCA (physical association). pull down, PMID 12893243
- C1QBP interacts with PRKCA (physical association). pull down, B cell, PMID 10831594; anti bait coimmunoprecipitation, embryonic kidney cell line, PMID 10831594; affinity chromatography technology, PMID 10831594
- CTNNB1 interacts with PRKCA (physical association). coimmunoprecipitation, epithelial cell, embryonic kidney cell line, PMID 21952047; affinity chromatography technology, PMID 21949397; anti bait coimmunoprecipitation, PMID 21952047
- Complex of 3 interactors (phosphorylation reaction; PRKCA as enzyme, PLA2G4A as enzyme target). in-gel kinase assay, PMID 16963226
- Complex of 3 interactors (physical association). anti bait coimmunoprecipitation, eosinophilic myeloblast, peripheral blood, PMID 18188456
- Complex of 3 interactors (physical association). anti bait coimmunoprecipitation, monocyte, peripheral blood, PMID 16963226
- PIN1 interacts with PRKCA (physical association). anti bait coimmunoprecipitation, eosinophilic myeloblast, peripheral blood, PMID 18188456
- PRKCA interacts with ELAVL1 (physical association). coimmunoprecipitation, mesangial cell, renal glomerulus, PMID 17392515; affinity chromatography technology, PMID 17392515; affinity chromatography technology, PMID 23115237
- PRKCA physically interacts with PPP1R14A (physical interaction). pull down, PMID 15003508; enzymatic study, PMID 15003508
- Phosphorylation of Tiam1 by PRKCA (phosphorylation reaction; PRKCA as enzyme, Tiam1 as enzyme target). protein kinase assay, PMID 10212259
- Phosphorylation of TEP1 by PRKCA (phosphorylation reaction; PRKCA as enzyme, TEP1 as enzyme target). protein kinase assay, carcinoma cell, PMID 9837921
- Phosphorylation of PPP1R14A by PRKCA (phosphorylation reaction; PPP1R14A as enzyme target, PRKCA as enzyme). protein kinase assay, PMID 15003508
- Phosphorylation of PFKFB3 by PRKCA (phosphorylation reaction; PRKCA as enzyme, PFKFB3 as enzyme target). in-gel kinase assay, PMID 15896703
- Phosphorylation of ADAP1 by PRKCA (phosphorylation reaction; PRKCA as enzyme, ADAP1 as enzyme target). protein kinase assay, PMID 12893243
- Phosphorylation of PRKCA by PRKCA (phosphorylation reaction; PRKCA as enzyme, PRKCA as enzyme target). in-gel kinase assay, neutrophil, blood, PMID 11078718
- SELL interacts with PRKCA (physical association). coimmunoprecipitation, T cell, T-lymphocyte cell line, PMID 15192100; affinity chromatography technology, PMID 15192100